Organism: Homo sapiens

Regulation collected from pathway and interaction resources:
- AR (Androgen receptor) regulates transcription of [this gene product] [HTRIdb; PMID 20610535]
- PRDM14 (PR domain zinc finger protein 14) regulates transcription of [this gene product] [HOCOMOCO, PAZAR, DoRothEA confidence C; PMID 20953172]
- Binding partners, no direction known: EMG1 [HPRD, SPIKE; PMID 16169070, 17145710]; IGSF21 [HPRD, SPIKE; PMID 16169070, 17145710]; TP53 [HPRD, SPIKE; PMID 16169070, 16713569]; UBR1 [HPRD, SPIKE; PMID 16169070]; UNC119 [HPRD, SPIKE; PMID 16169070]

Intercellular roles and location: intracellular

Target: ANXA3
Identifier: P12429
Protein name: Annexin A3